A drug

## Properties
- Formula: C13H25NO2
- Exact mass: 227.1885
- Mol weight: 227.34

## Efficacy
- Psychostimulant

This drug is Cyprodenate (INN).
KEGG drug D07764
Also called: Actebral (TN)

## Cross-references
- CAS: 15585-86-1
- PubChem: 51092056
- LigandBox: D07764
- NIKKAJI: J8.569C
